# Glutamyl aminopeptidase (gene ENPEP, UniProt Q32LQ0, BMDBP00572)

Organism: Bos taurus
Type: enzyme
EC: 3.4.11.7
General function: Amino acid transport and metabolism
Specific function: Regulates central hypertension through its calcium-modulated preference to cleave N-terminal acidic residues from peptides such as angiotensin II.

## Associated metabolites
L-Glutamic acid; L-Aspartic acid; Calcium; Zinc; D-Glutamic acid